Akuammicine (cpd05921) in ModelSEED biochemistry

formula C20H23N2O2, charge 1, mass 322.0; SMILES C/C=C1/C[NH+]2CC[C@]34C(=C(C(=O)OC)[C@H]1C[C@H]23)Nc1ccccc14; InChIKey AGZMFTKKLPHOMT-DUJTVWLASA-O

Synonyms: (19E)-17-methoxy-17-oxo-2,16-didehydrocur-19-en-4-ium; methyl (19E)-2,16,19,20-tetradehydrocuran-17-oate

KEGG C09025; MetaCyc CPD-21553; ChEBI 142754

Formed in:
- O2 + Geissoschizine + reduced [NADPH--hemoprotein reductase] <=> H2O + Formate + H+ + Akuammicine + oxidized [NADPH--hemoprotein reductase] (rxn54486)
- H2O + 15alpha-stemmadenine intermediate I <=> Formate + H+ + Akuammicine (rxn54489)
- intermediate IV => Formate + H+ + Akuammicine (rxn57058)